FACT complex and DNA double-strand break repair
Organism: Homo sapiens. WikiPathways WP5564.
Classified as: epilepsy; Werner syndrome; microcephaly; microcephaly and chorioretinopathy 3; disease pathway; DNA repair pathway

This pathway shows the molecular details on the human Fact complex and DNA double-strand break (repair). These processes are involved in the Tessadori-Bicknell-van Haaften syndrome 3 (TEBINVAD) - for an overview of this syndrome see WP5575.

How the pathway is wired:
- SUPT16H -> 14q11.2 Microduplication Syndrome (PMID 31823155)
- SUPT16H -> Neurodevelopmental Disorder With Dysmorphic Facies And Thin Corpus Callosum (PMID 31924697)
- NAP1L1 stimulates RAD54L:RAD51 complex (PMID 24798879)
- RAD54L:RAD51 complex -> [DNA double-strand break repair] (PMID 11459989, 12205100)
- Histone H2A-2B Dimer Variant binds (H4 (H4C16), H3) (stimulated by NAP1L1; PMID 20002496)
- H1 (H1-1) -| SETD2 (PMID 33972509)
- SETD2 stimulates hFACT (SSRP1:SUPT16H complex) (PMID 23325844)
- SETD2 -> Intellectual Developmental Disorder, Autosomal Dominant 70 (PMID 32710489)
- SETD2 -> Luscan-Lumish Syndrome (PMID 23160955, 24852293, 26084711, 27528607, 29681085, 31474318, 32710489, 32668055, 37025455, 22495309, 33766796, 31643139)
- SETD2 binds H3 (PMID 33972509)
- SETD2 -> [DNA double-strand break repair] (PMID 24843002)
- hFACT (SSRP1:SUPT16H complex) binds (H2A (H2AC11), H2B) (PMID 26966247)
- hFACT (SSRP1:SUPT16H complex) binds (H2A (H2AC11), H2B, H4 (H4C16), H3) (stimulated by DNA double-strand breaks (DSB); PMID 26966247)
- (H2A (H2AC11), H2B) binds (H4 (H4C16), H3) (inhibited by NAP1L1; PMID 26966247, 20002496)
- RNA-polymerase II stimulates hFACT (SSRP1:SUPT16H complex) (PMID 16511091)
- RNA-polymerase II binds (H2A (H2AC11), H2B, H4 (H4C16), H3) (PMID 33073403)
- DNA double-strand breaks (DSB) stimulates H2A variant (PMID 10477747)
- DNA double-strand breaks (DSB) stimulates RNF168
- DNA double-strand breaks (DSB) stimulates RNF8 (PMID 18001824)
- H2A variant => H2A variant (catalysed by ATM; PMID 11571274)
- RNF168 binds H2A variant (PMID 19203578)
- RNF168 -> Riddle Syndrome (PMID 19203578, 21394101)
- RNF168 -> [Ubiquitination of H2A] (PMID 19203578)
- RNF8 binds MDC1
- RNF8 -> [Ubiquitination of H2A]
- MDC1 binds H2A variant (PMID 16377563)
- RNF8:RNF168 complex stimulates RAD51 (PMID 22865450)
- NASP binds XRCC6:XRCC5:PRKDC complex (PMID 16728391)
- XRCC6:XRCC5:PRKDC complex -> [DNA double-strand break repair] (PMID 16728391)
- XRCC5 -> Werner Syndrome (PMID 19372586)
- TP53BP1 -> [DNA double-strand break repair] (PMID 22553214)
- TP53BP1 -> Riddle Syndrome (PMID 17940005)
- TP53BP1 -> Microcephaly And Chorioretinopathy 3 (Autosomal Recessive) (PMID 25817018)
- NBN binds MDC1 (PMID 15201865)

Also drawn, without a connecting line: DNA

Members (21): H2AC11, H2B, H4C16, H3, NBN, MDC1, ATM, RAD54L, H1-1, RAD51, RNF8, XRCC6, XRCC5, RNF168, SETD2, PRKDC, NAP1L1, TP53BP1, SSRP1, SUPT16H, NASP

Compounds: DNA, DNA double-strand breaks (DSB)

Linked pathways: DNA double-strand break repair; Ubiquitination of H2A
Diagram labels: H3/H4 Dimer; H2A/H2B Dimer; Legend; Nucleosome; RNF8 and NBN recruited by MDC1 at DSB site
Literature for components:
- NBN: PMID 15201865
References:
- Luscan A et al. (2014) Mutations in SETD2 cause a novel overgrowth condition. J Med Genet. PMID 24852293
- O'Roak BJ et al. (2012) Multiplex targeted sequencing identifies recurrently mutated genes in autism spectrum disorders. Science. PMID 23160955
- Devgan SS et al. (2011) Homozygous deficiency of ubiquitin-ligase ring-finger protein RNF168 mimics the radiosensitivity syndrome of ataxia-telangiectasia. Cell Death Differ. PMID 21394101
- Machida S et al. (2014) Nap1 stimulates homologous recombination by RAD51 and RAD54 in higher-ordered chromatin containing histone H1. Sci Rep. PMID 24798879
- Dejmek J et al. (2009) DNA-dependent protein kinase (DNA-PK)-dependent cisplatin-induced loss of nucleolar facilitator of chromatin transcription (FACT) and regulation of cisplatin sensitivity by DNA-PK and FACT. Mol Cancer Res. PMID 19372586
- Nakada S et al. (2012) RNF8 regulates assembly of RAD51 at DNA double-strand breaks in the absence of BRCA1 and 53BP1. Cancer Res. PMID 22865450
- Smol T et al. (2020) Neurodevelopmental phenotype associated with CHD8-SUPT16H duplication. Neurogenetics. PMID 31823155
- Visconti R et al. (2012) Fcp1-dependent dephosphorylation is required for M-phase-promoting factor inactivation at mitosis exit. Nat Commun. PMID 22692537
- Chapman JR et al. (2012) BRCA1-associated exclusion of 53BP1 from DNA damage sites underlies temporal control of DNA repair. J Cell Sci. PMID 22553214
- Tirode F et al. (1999) Reconstitution of the transcription factor TFIIH: assignment of functions for the three enzymatic subunits, XPB, XPD, and cdk7. Mol Cell. PMID 10024882
- Richardson RT et al. (2006) Nuclear autoantigenic sperm protein (NASP), a linker histone chaperone that is required for cell proliferation. J Biol Chem. PMID 16728391
- Sigurdsson S et al. (2002) Homologous DNA pairing by human recombination factors Rad51 and Rad54. J Biol Chem. PMID 12205100
- . PMID 24843002
- Chen X et al. (2021) Structural insights into preinitiation complex assembly on core promoters. Science. PMID 33795473
- Okuwaki M et al. (2010) Functional characterization of human nucleosome assembly protein 1-like proteins as histone chaperones. Genes Cells. PMID 20002496
- Sandoz J et al. (2019) Functional interplay between TFIIH and KAT2A regulates higher-order chromatin structure and class II gene expression. Nat Commun. PMID 30894545
- Stucki M et al. (2005) MDC1 directly binds phosphorylated histone H2AX to regulate cellular responses to DNA double-strand breaks. Cell. PMID 16377563
- Stewart GS et al. (2007) RIDDLE immunodeficiency syndrome is linked to defects in 53BP1-mediated DNA damage signaling. Proc Natl Acad Sci U S A. PMID 17940005
- Zhou M et al. (2021) Structural basis of nucleosome dynamics modulation by histone variants H2A.B andÂ H2A.Z.2.2. EMBO J. PMID 33073403
- Rabin R et al. (2020) Genotype-phenotype correlation at codon 1740 of SETD2. Am J Med Genet A. PMID 32710489
- Lukas C et al. (2004) Mdc1 couples DNA double-strand break recognition by Nbs1 with its H2AX-dependent chromatin retention. EMBO J. PMID 15201865
- Ganapathi M et al. (2019) Recessive Rare Variants in Deoxyhypusine Synthase, an Enzyme Involved in the Synthesis of Hypusine, Are Associated with a Neurodevelopmental Disorder. Am J Hum Genet. PMID 30661771
- Louder RK et al. (2016) Structure of promoter-bound TFIID and model of human pre-initiation complex assembly. Nature. PMID 27007846
- Wu Y et al. (2023) A novel SETD2 variant causing global development delay without overgrowth in a Chinese 3-year-old boy. Front Genet. PMID 37025455
- Chen M et al. (2021) Mutation pattern and genotype-phenotype correlations of SETD2 in neurodevelopmental disorders. Eur J Med Genet. PMID 33766796
- Tsunaka Y et al. (2016) Integrated molecular mechanism directing nucleosome reorganization by human FACT. Genes Dev. PMID 26966247
- Carvalho S et al. (2013) Histone methyltransferase SETD2 coordinates FACT recruitment with nucleosome dynamics during transcription. Nucleic Acids Res. PMID 23325844
- Stewart GS et al. (2009) The RIDDLE syndrome protein mediates a ubiquitin-dependent signaling cascade at sites of DNA damage. Cell. PMID 19203578
- Marzin P et al. (2019) SETD2 related overgrowth syndrome: Presentation of four new patients and review of the literature. Am J Med Genet C Semin Med Genet. PMID 31643139
- Chen X et al. (2022) Structures of +1 nucleosome-bound PIC-Mediator complex. Science. PMID 36201575
- O'Roak BJ et al. (2012) Sporadic autism exomes reveal a highly interconnected protein network of de novo mutations. Nature. PMID 22495309
- Lumish HS et al. (2015) Brief Report: SETD2 Mutation in a Child with Autism, Intellectual Disabilities and Epilepsy. J Autism Dev Disord. PMID 26084711
- van Rij MC et al. (2018) Two novel cases expanding the phenotype of SETD2-related overgrowth syndrome. Am J Med Genet A. PMID 29681085
- Wood CM et al. (2005) High-resolution structure of the native histone octamer. Acta Crystallogr Sect F Struct Biol Cryst Commun. PMID 16511091
- Rogakou EP et al. (1999) Megabase chromatin domains involved in DNA double-strand breaks in vivo. J Cell Biol. PMID 10477747
- Ristic D et al. (2001) The architecture of the human Rad54-DNA complex provides evidence for protein translocation along DNA. Proc Natl Acad Sci U S A. PMID 11459989
- Hacker KE et al. (2016) Structure/Function Analysis of Recurrent Mutations in SETD2 Protein Reveals a Critical and Conserved Role for a SET Domain Residue in Maintaining Protein Stability and Histone H3 Lys-36 Trimethylation. J Biol Chem. PMID 27528607
- Liu Y et al. (2021) Cryo-EM structure of SETD2/Set2 methyltransferase bound to a nucleosome containing oncohistone mutations. Cell Discov. PMID 33972509
- Mailand N et al. (2007) RNF8 ubiquitylates histones at DNA double-strand breaks and promotes assembly of repair proteins. Cell. PMID 18001824
- Burma S et al. (2001) ATM phosphorylates histone H2AX in response to DNA double-strand breaks. J Biol Chem. PMID 11571274
- Scheidecker S et al. (2015) Mutations in TUBGCP4 alter microtubule organization viathe γ-tubulin ring complex in autosomal-recessive microcephaly with chorioretinopathy. Am J Hum Genet. PMID 25817018
- Aldinger KA et al. (2019) Redefining the Etiologic Landscape of Cerebellar Malformations. Am J Hum Genet. PMID 31474318
- Yang X et al. (2020) Exome sequencing improves genetic diagnosis of fetal increased nuchal translucency. Prenat Diagn. PMID 32668055
- Bina R et al. (2020) De novo variants in SUPT16H cause neurodevelopmental disorders associated with corpus callosum abnormalities. J Med Genet. PMID 31924697